BPM5 (BTB-POZ and MATH domain 5)
Arabidopsis thaliana, UbiBrowser, known E3 ligase substrates

E3 family: Other

Substrates (4):
- ABI1 (Protein phosphatase 2C family protein): The MATH-BTB BPM3 and BPM5 subunits of Cullin3-RING E3 ubiquitin ligases target PP2CA and other clade A PP2Cs for degradation.; PMID 31308219
- ABI2 (Protein phosphatase 2C family protein): The MATH-BTB BPM3 and BPM5 subunits of Cullin3-RING E3 ubiquitin ligases target PP2CA and other clade A PP2Cs for degradation.; PMID 31308219
- HAB1 (HYPERSENSITIVE TO ABA1): PMID 31308219
- PP2CA (protein phosphatase 2CA): PMID 31308219
